Reaction: 9beta-pimara-7,15-dien-19-al (MNXM2959) + an oxidized flavin (MNXM729100) + 2 H2O (WATER) = 9beta-pimara-7,15-dien-19-ol (MNXM2961) + a reduced flavin (MNXM728238) + O2 (MNXM735438)
Not balanced or not checked.
Compounds:
- 9beta-pimara-7,15-dien-19-al (MNXM2959; chebi:63658), C20H30O, charge 0, SMILES C=C[C@]1(C)CC[C@@H]2C(=CC[C@@H]3[C@]2(C)CCC[C@]3(C)C=O)C1
- an oxidized flavin (MNXM729100; chebi:60531), C12H8N4O2*, charge -1, SMILES [*]N1C2=CC(C)=C(C)C=C2N=C2C(=O)[N-]C(=O)N=C21
- H2O (WATER; mnx:WATER), H2O, charge 0, SMILES [H]O[H]
- 9beta-pimara-7,15-dien-19-ol (MNXM2961; chebi:63656), C20H32O, charge 0, SMILES C=C[C@]1(C)CC[C@@H]2C(=CC[C@H]3[C@@](C)(CO)CCC[C@]23C)C1
- a reduced flavin (MNXM728238; chebi:62787), C12H11N4O2*, charge 0, SMILES [*]N1C2=CC(C)=C(C)C=C2NC2=C1NC(=O)NC2=O
- O2 (MNXM735438; chebi:15379), O2, charge 0, SMILES O=O

The same reaction in each source database:
- MetaCyc: (-)-9beta-pimara-7,15-dien-19-ol + dioxygen + a reduced [NADPH-hemoprotein reductase] => (-)-9beta-pimara-7,15-dien-19-al + an oxidized [NADPH-hemoprotein reductase] + 2 H2O

Names: (-)-9beta-pimara-7,15-dien-19-ol dehydrogenase

Source identifiers: MetaCyc RXN-12881
MetaNetX MNXR150663
